SAC6 (SGD:S000002536)
Organism: Saccharomyces cerevisiae S288C
Type: Gene Ontology causal activity model

Annotated activities:
- SAC6 has actin filament binding [PMID 2643162]
- SAC6 acts in formin-nucleated actin cable assembly [PMID 27068241]
- SAC6 acts in actin filament organization [PMID 8522605]
- SAC6 has protein-macromolecule adaptor activity [PMID 12857851]
Other statements:
- SAC6 (located in actin cortical patch) [PMID 3060468]
- SAC6 (located in actin filament bundle) [PMID 3060468]
- SAC6 (located in cellular bud tip) [PMID 22842922]
- SAC6 (located in cytoplasm) [PMID 22842922]
- SAC6 (located in mating projection tip) [PMID 19053807]
- SAC6 (located in plasma membrane) [PMID 22842922]